Pathway: L-arginine degradation via ADI pathway
Organism: Streptococcus pneumoniae serotype 2 (strain D39 / NCTC 7466)

Class: Amino-acid degradation

Sub-pathway: carbamoyl phosphate from L-arginine
Step 2 of 2: Ornithine carbamoyltransferase, gene arcB (SPD_1976), UniProt Q04I25, EC 2.1.3.3
  carbamoyl phosphate + L-ornithine = L-citrulline + phosphate + H(+) [RHEA:19513]
  Location: Cytoplasm
  Function: Reversibly catalyzes the transfer of the carbamoyl group from carbamoyl phosphate (CP) to the N(epsilon) atom of ornithine (ORN) to produce L-citrulline.
  Evidence for the pathway: by sequence model
